Lrp8 (MGI:MGI:1340044)
Organism: Mus musculus
Type: Gene Ontology causal activity model

Annotated activities:
- Lrp8 has amyloid-beta binding; input App; occurs in neuron [PMID 16227578]
- Lrp8 has low-density lipoprotein particle receptor activity [PMID 9685741]
- Lrp8 acts causally upstream of or within hippocampus development (results in development of hippocampus) [PMID 17330141]
- Lrp8 acts causally upstream of or within positive regulation of protein kinase activity [PMID 12526740]
- Lrp8 acts causally upstream of or within layer formation in cerebral cortex [PMID 17330141]
- Lrp8 has protein binding; input Lrpap1 [PMID 16227578]
- Lrp8 has protein binding; input Spon1; occurs in neuron [PMID 16227578]
Other statements:
- CNS neuron (sensu Vertebrata)
- Lrp8 (located in cell surface) [PMID 16227578]
- Lrp8 (located in plasma membrane) [PMID 11294845]
- Lrp8 (part of signaling receptor complex) [PMID 23382219]